Curated chemical-gene interactions, Comparative Toxicogenomics Database
Organism: Rattus norvegicus

Interactions in context:
- [peginterferon alfa-2a co-treated with the compound co-treated with Danazol] results in decreased expression of IL10 mRNA (PMID 18007553)
- [peginterferon alfa-2a co-treated with the compound] results in increased expression of IL10 mRNA (PMID 18007553)
- [peginterferon alfa-2a co-treated with the compound co-treated with Danazol] results in decreased expression of IL6 mRNA (PMID 18007553)
- [peginterferon alfa-2a co-treated with the compound co-treated with Danazol] results in decreased expression of TNF mRNA (PMID 18007553)

Compound: Ribavirin (MeSH D012254)
